Organism: Desulfomicrobium baculatum DSM 4028
Source: RegPrecise 3
Regulator type: Transcription factor
Size: 4 genes in 2 operons
Method: comparative genomics reconstruction; positions are relative to the first gene's start codon

Regulated operons:
Operon Dbac_0456
  Site: GTCTATAATGTACGGTACAC at -35 (score 4.4)
  Dbac_0456: Transcriptional regulator, HxlR family
Operon Dbac_0455-Dbac_0454-Dbac_0453
  Site: GTGTACCGTACATTATAGAC at -98 (score 4.4)
  Dbac_0455: NADPH-dependent FMN reductase
  Dbac_0454: nitroreductase
  Dbac_0453: protein of unknown function DUF6 transmembrane

Regulon: DVU2423 regulon
Biological process: Nitrogen metabolism
Regulator family: HxlR
Regulator locus tag: Dbac_0456
Regulog: DVU2423 - Desulfovibrionales
